MNXR109712: R05610

Reaction: cyclohexa-1,4-diene-1-carbonyl-CoA (MNXM11230) = cyclohexa-1,5-diene-1-carbonyl-CoA (MNXM1657) + 4 H(+) (MNXM1)
Mass and charge balanced.
Compounds:
- cyclohexa-1,4-diene-1-carbonyl-CoA (MNXM11230; chebi:28443), C28H42N7O17P3S, charge 0, SMILES CC(C)(COP(=O)(O)OP(=O)(O)OC[C@H]1O[C@@H](N2C=NC3=C2N=CN=C3N)[C@H](O)[C@@H]1OP(=O)(O)O)[C@@H](O)C(=O)NCCC(=O)NCCSC(=O)C1=CCC=CC1
- cyclohexa-1,5-diene-1-carbonyl-CoA (MNXM1657; chebi:57374), C28H38N7O17P3S, charge -4, SMILES CC(C)(COP(=O)([O-])OP(=O)([O-])OC[C@H]1O[C@@H](N2C=NC3=C2N=CN=C3N)[C@H](O)[C@@H]1OP(=O)([O-])[O-])[C@@H](O)C(=O)NCCC(=O)NCCSC(=O)C1=CCCC=C1
- H(+) (MNXM1; mnx:PROTON), H, charge 1, SMILES [H+]

The same reaction in each source database:
- KEGG R05610: Cyclohexa-1,5-diene-1-carbonyl-CoA <=> Cyclohexa-1,4-diene-1-carbonyl-CoA
- ModelSEED rxn03889 (R05610): Cyclohexa-1,5-dienecarbonyl-CoA = Cyclohex-1,4-diene-1-carboxyl-CoA
